MNXR159954: Long O-antigen consisting of 25 repeat units group O:43 to lipopolysaccharide ligase

Reaction: Periplasmic lipopolysaccharide group O:43 with a long O antigen polysaccharide + undecaprenyl diphosphate = Periplasmic O antigen group O:43 polysaccharide with a long chain length (25 repeat units) + Core oligosaccharide lipid A
Not balanced or not checked.
Compounds:
- Periplasmic lipopolysaccharide group O:43 with a long O antigen polysaccharide (MNXM1092135; biggM:LPS43__L)
- undecaprenyl diphosphate (MNXM1364680; chebi:53042), C55H92O7P2, charge 0, SMILES CC(C)=CCCC(C)=CCCC(C)=CCCC(C)=CCCC(C)=CCCC(C)=CCCC(C)=CCCC(C)=CCCC(C)=CCCC(C)=CCCC(C)=CCOP(=O)(O)OP(=O)(O)O
- Periplasmic O antigen group O:43 polysaccharide with a long chain length (25 repeat units) (MNXM1092343; biggM:OA43__L)
- Core oligosaccharide lipid A (MNXM47647; biggM:colipa), C176H307N2O100P4, charge -7, SMILES CCCCCCCCCCCCCC(=O)OC(CCCCCCCCCCC)CC(=O)OC1C(NC(=O)CC(CCCCCCCCCCC)OC(=O)CCCCCCCCCCC)C(OCC2OC(OP(=O)([O-])O)C(NC(=O)CC(O)CCCCCCCCCCC)C(OC(=O)CC(O)CCCCCCCCCCC)C2O)OC(COC2(C(=O)[O-])CC(OC3(C(=O)[O-])CC(OC4(C(=O)[O-])CC(O)C(O)C(C(O)CO)O4)C(OC4OC(C)C(O)C(O)C4O)C(C(O)CO)O3)C(OC3OC(C(O)CO)C(OP(=O)([O-])O)C(OC4OC(C(O)COC5OC(C(O)CO)C(O)C(O)C5O)C(OP(=O)([O-])O)C(OC5OC(COC6OC(CO)C(O)C(O)C6O)C(O)C(OC6OC(CO)C(O)C(O)C6OC6OC(COC7OC(C(O)CO)C(O)C(O)C7O)C(O)C(O)C6O)C5O)C4O)C3O)C(C(O)CO)O2)C1OP(=O)([O-])O

The same reaction in each source database:
- BiGG OA43LL (Long O-antigen consisting of 25 repeat units group O:43 to lipopolysaccharide ligase): H+ + Undecaprenyl diphosphate + Periplasmic lipopolysaccharide group O:43 with a long O antigen polysaccharide = Core oligosaccharide lipid A + Periplasmic O antigen group O:43 polysaccharide with a long chain length (25 repeat units)
